MNXR94822: 2 Phosphoglycolate transport inout via proton symport

Reaction: PMF [side 1] + 2-phosphoglycolate [side 1] = PMF [side 2] + 2-phosphoglycolate [side 2]
Mass and charge balanced. Transport between compartments.

The same reaction in each source database:
- BiGG 2PGLYCt6 (2 Phosphoglycolate transport inout via proton symport): 2-Phosphoglycolate [cytosol] + H+ [cytosol] = H+ [extracellular] + 2-Phosphoglycolate [extracellular]
- ModelSEED rxn05473 (2-Phosphoglycolate transport in/out via proton symport; 2PGLYCt6): H+ [outside] + 2-Phosphoglycolate [outside] = H+ [inside] + 2-Phosphoglycolate [inside]
- ModelSEED rxn30224 (2-Phosphoglycolate transport in/out via proton symport (extracellular to periplasm); 2-Phosphoglycolate transport in/out via proton symport; 2PGLYCt6ex): H+ [inside] + 2-Phosphoglycolate [inside] = H+ [outside] + 2-Phosphoglycolate [outside]
- ModelSEED rxn30225 (2-Phosphoglycolate transport in/out via proton symport (periplasm); 2-Phosphoglycolate transport in/out via proton symport; 2PGLYCt6pp): H+ [outside] + 2-Phosphoglycolate [outside] = H+ [inside] + 2-Phosphoglycolate [inside]
